Candidate Homo sapiens genes, from OCR of the figure and alias matching: MLST8, DEPTOR, RHEB, PDK1, TSC2, TSC1, PTEN, EGFR, RICTOR

Caption: The cellular signaling and regulation of the mTOR pathway. Structurally, mTORC1 and mTORC2 share several protein components, including mTOR kinase, DEPTOR, and mLST8. Each complex also contains a couple of unique proteins. RAPTOR and PRSA40 are the components of mTORC1, where RICTOR and mSIN1 are the subunits of mTORC2. Both complexes integrate extracellular signaling through upstream PI3K/AKT and Ras/Raf/Mek/Erk signaling pathways to guide their own activation. mTORC1 is also regulated by the cellular status of amino acids, hypoxia, energetic stress, and DNA damage while mTORC2 mainly responds to growth factors. IRS, insulin receptor substrate; PI3K, phosphoinositide 3-kinases; PIP2, phosphatidylinositol (4,5)-bisphosphate; PIP3, phosphatidylinositol (3,4,5)-trisphosphate; PTEN, phosphatase and tensin homologue; PDK1, phosphoinositide-dependent protein kinase-1; AKT, protein kinase B; mTOR, mammalian target of rapamycin; RAPTOR, regulatory-associated protein of mTOR; DEPTOR, DEP-domain-containing mTOR-interacting protein; PRAS40, proline-rich AKT substrate 40 kDa; mLST8, mammalian lethal with SEC13 protein 8; RICTOR, rapamycin-insensitive companion of mammalian target of rapamycin; PROTOR1/2, protein associated with rictor 1 or 2; mSIN1, MAPK-interacting protein 1; TSC1/TSC2, tuberous sclerosis complex 1, 2; Rheb, Ras homolog enriched in brain; AMPK, AMP-activated protein kinase; GATOR1/2, GAP activity towards the Rags 1,2; LKB1, liver kinase B1; Ras, rat sarcoma kinase; RAF, rapidly accelerated fibrosarcoma kinase; ERK, extracellular signal-regulated kinases, Mek, MAPK/ERK kinase; EGFR, epidermal growth factor receptor; REDD1, regulated in development and DNA damage responses 1.
Paper: Emerging Roles for Mammalian Target of Rapamycin (mTOR) Complexes in Bladder Cancer Progression and Therapy. Jianya Huan, et al. Cancers (Basel). 2022 Mar;14(6):1555. PMC8946148, F2
Pathway figure: Emerging Roles for Mammalian Target of Rapamycin (mTOR) Complexes in Bladder Cancer Progression and Therapy
